Pathway figure: Transient Receptor Potential Cation Channel Subfamily V Member 1 Expression Promotes Chemoresistance in Non-Small-Cell Lung Cancer
Paper: Transient Receptor Potential Cation Channel Subfamily V Member 1 Expression Promotes Chemoresistance in Non-Small-Cell Lung Cancer. Li Li, et al. Front Oncol. 2022;12:773654. PMC8990814, F9
Text mining of the figure suggests these Homo sapiens genes: TRPV1, TIMM8A, ABCA5, CRK, MAPK14, MAPK1, AIMP2, GRAP2, AHSA1, POLDIP2, MAPK11, MAPK12, MAPK13, CXCL8, CASP3, CASP7

Caption: Working model of the mechanism by which TRPV1 regulates chemoresistance in A549 cells. In sensitive NSCLC cells, DDP or 5-FU induces DNA damage, resulting in cell death. In DDP/5-FU sensitive cells with TRPV1 overexpression and in DDP/5-FU resistant cells, high levels of TRPV1 increase ABCA5 drug transporter expression resulting in increased drug efflux, enhances HR DNA repair efficiency subsequently leading to cell apoptosis inhibition, activates the p38 MAPK signaling pathway and increases IL-8 secretion to promote cell survival. Through the above three ways, TRPV1 finally induces chemoresistance. In addition, partial of IL-8 induces chemoresistance via CXCR1/2 receptors.
